Ehmt2 (MGI:MGI:2148922)
GO-CAM causal activity model. Organism: Mus musculus.

Annotated activities:
- Ehmt2 has RNA polymerase II transcription regulatory region sequence-specific DNA binding [PMID 21402781]
- Ehmt2 has histone H3K27 methyltransferase activity [PMID 17212651]
- Ehmt2 has histone H3K9 methyltransferase activity; causally upstream of or within protein methylation (occurs in spermatocyte) [PMID 17599069]
- Ehmt2 has histone H3K9 methyltransferase activity [PMID 15788566, PMID 19144645]
- Ehmt2 acts causally upstream of or within behavioral response to cocaine [PMID 24584053]
- Ehmt2 acts causally upstream of or within negative regulation of transcription by RNA polymerase II (input Map1lc3b) [PMID 23918802]
- Ehmt2 acts causally upstream of or within phenotypic switching [PMID 24584053]
- Ehmt2 acts causally upstream of or within negative regulation of transcription by RNA polymerase II (input Wipi1) [PMID 23918802]
- Ehmt2 acts causally upstream of or within cellular response to starvation [GO_REF:0000008]
- Ehmt2 acts causally upstream of or within negative regulation of transcription by RNA polymerase II (input Sqstm1) [PMID 23918802]
- Ehmt2 acts causally upstream of or within synaptonemal complex assembly (occurs in spermatocyte) [PMID 17599069]
- Ehmt2 acts causally upstream of or within neuron fate specification [PMID 24584053]
- Ehmt2 acts causally upstream of or within germ cell development (occurs in seminiferous tubule; results in development of oocyte) [PMID 17599069]
- Ehmt2 acts causally upstream of or within negative regulation of gene expression via chromosomal CpG island methylation [PMID 17212651]
- Ehmt2 acts causally upstream of or within organ growth (occurs in testis) [PMID 17599069]
- Ehmt2 acts causally upstream of or within negative regulation of transcription by RNA polymerase II (input Ddr1) [PMID 24584053]
- Ehmt2 acts causally upstream of or within cellular response to cocaine [PMID 24584053]
- Ehmt2 acts causally upstream of or within negative regulation of autophagosome assembly [PMID 23918802]
- Ehmt2 acts causally upstream of or within negative regulation of transcription by RNA polymerase II (input Zfp521) [PMID 24584053]
- Ehmt2 acts causally upstream of or within negative regulation of transcription by RNA polymerase II (input Gh) [PMID 17392792]
- Ehmt2 acts causally upstream of or within negative regulation of transcription by RNA polymerase II (input Ddr2) [PMID 24584053]
- Ehmt2 acts causally upstream of or within spermatid development (occurs in seminiferous tubule) [PMID 17599069]
- Ehmt2 acts causally upstream of or within negative regulation of transcription by RNA polymerase II (input Ebf1) [PMID 24584053]
- Ehmt2 acts causally upstream of or within regulation of transcription by RNA polymerase II [PMID 17599069]
- Ehmt2 acts causally upstream of or within germ cell development (occurs in ovary; results in development of oocyte) [PMID 17599069]
- Ehmt2 acts causally upstream of or within negative regulation of transcription by RNA polymerase II [PMID 19144645]
- Ehmt2 acts causally upstream of or within fertilization [PMID 17599069]
- Ehmt2 acts causally upstream of or within negative regulation of transcription by RNA polymerase II (input Trp53inp2) [PMID 23918802]
- Ehmt2 has promoter-specific chromatin binding [PMID 22770845]
- Ehmt2 has promoter-specific chromatin binding; input Map1lc3b [GO_REF:0000008]
- Ehmt2 has promoter-specific chromatin binding; input Trp53inp2 [GO_REF:0000008]
- Ehmt2 has promoter-specific chromatin binding; input Wipi1 [GO_REF:0000008]
- Ehmt2 has protein-lysine N-methyltransferase activity [PMID 19144645]
Other statements:
- Ehmt2 (located in chromatin) [PMID 19144645]
- Ehmt2 (located in nucleus (part of fibroblast)) [PMID 15493016]
- Ehmt2 (located in nucleus) [PMID 22770845]